Reaction: NAD+ + H2O + Phenanthrene-9-carboxaldehyde <-> NADH + H+ + Phenanthrene-9-carboxylate (SABIO-RK)

Homo sapiens: aldehyde dehydrogenase (NAD+) (EC 1.2.1.3), ALDH2 (P05091). Source: Kinetics and Specificity of Human Liver Aldehyde Dehydrogenases toward Aliphatic, Aromatic, and Fused Polycyclic Aldehydes (PMID 8605195).
  Phenanthrene-9-carboxaldehyde + H2O + NAD+ => Phenanthrene-9-carboxylate + H+ + NADH; tissue liver; pH 9.5, 25 °C; kcat 0.3 ± 0.1 s^-1, Km(Phenanthrene-9-carboxaldehyde) 4e-09 ± 3e-09 M